Organism: Mus musculus
Source: CORUM 5.0

Subunits:
Nacc1
Zbtb17

Complex: Nacc1-Zbtb17 complex